A biochemical reaction

[Equation]
Chondroitin 4-sulfate <=> n 4-Deoxy-beta-D-gluc-4-enuronosyl-(1,3)-N-acetyl-D-galactosamine 4-sulfate

[Compounds]
  Chondroitin 4-sulfate (C00634, (C14H21NO14S)n)
  4-Deoxy-beta-D-gluc-4-enuronosyl-(1,3)-N-acetyl-D-galactosamine 4-sulfate (C04864, C14H21NO14S)

Name of this reaction: chondroitin-sulfate-A lyase
KEGG reaction R10870

[Enzymes]
  chondroitin-sulfate-ABC endolyase (EC 4.2.2.20)
  chondroitin-sulfate-ABC exolyase (EC 4.2.2.21)
  chondroitin AC lyase (EC 4.2.2.5)
